Caption: Classical view of the major players in the system that regulates intracellular Ca2+ compartmentalization. Cellular Ca2+ import through the plasma membrane occurs largely by receptor-operated (for example, glutamate receptors), voltage-sensitive and store-operated channels. Once inside the cell, Ca2+ can either interact with Ca2+-binding proteins or become sequestered into the endoplasmic reticulum (ER) or mitochondria. The largest Ca2+ store in cells is found in the ER or sarcoplasmic reticulum, with local Ca2+ concentrations reaching millimolar levels. Ca2+ levels in the ER are affected by the relative distribution of sarco(endo)plasmatic reticulum Ca2+-ATPase (SERCA) pumps and of inositol-1, 4, 5-triphosphate (Ins(1, 4, 5)P3) receptors (Ins(1, 4, 5)P3Rs) and ryanodine receptors (RYRs), as well as by the relative abundance of Ca2+-binding proteins (calreticulin, calsequestrin) in the ER or sarcoplasmic reticulum. The cytosolic Ca2+ concentration in unstimulated cells is kept at approximately 100 nM by both uptake into the ER and Ca2+ extrusion into the extracellular space by the plasma-membrane Ca2+-ATPase (PMCA). ER Ca2+ release is triggered by agonist stimulation through the generation of Ins(1, 4, 5)P3 through hydrolysis of phosphatidylinositol-4,5-biphosphate (PtdIns(4,5)P2) operated by a phospholipase C (PLCγ). The mitochondria take up Ca2+ electrophoretically through a uniport transporter and can release it again through 3 different pathways: reversal of the uniporter, Na+/H+-dependent Ca2+ exchange, or as a consequence of permeability transition pore (PTP) opening. The PTP can also flicker to release small amounts of Ca2+. Ca2+ efflux from cells is regulated primarily by the PMCA, which binds calmodulin and has a high affinity for Ca2+. Ca2+ efflux might also be mediated by the Na+/Ca2+ exchanger (NCX). [Ca2+], calcium concentration; DAG, diacylglyceride. This figure was kindly provided by Prof. S. Orrenius. It served as the template for a figure in: Orrenius, S., Zhivotovsky, B., Nicotera, P. (2003). Nature Reviews of Cell Biology 4, 552–556. The figure was slightly modified by adding the red dots with FLS, suggesting a role for endogenous sesquiterpenoids (FLS) as agonists for Ca2+-ATPases. Such role is more probable for SERCAs than for PMCAs (hence the question mark).With copyright permission for both the figure and the legend from the publisher and from Prof. S. Orrenius.
Paper: Calcitox-aging counterbalanced by endogenous farnesol-like sesquiterpenoids: An undervalued evolutionarily ancient key signaling pathway. Arnold De Loof. Commun Integr Biol. 2017;10(4):e1341024. PMC5595427, F2
Pathway figure: Classical view of the major players in the system that regulates intracellular Ca2+ compartmentalization
